Control of erythropoietin (EPO) synthesis by the oxygen sensing pathway
Congenital erythrocytosis – discover of a new mutation in the EGLN1 gene. João Barradas, et al. Clin Case Rep. 2018 Jun;6(6):1109-1111. PMC5986049, F1

Text mining of the figure suggests these Homo sapiens genes: VHL, EPO, ARNT
